# Hydroperoxyoctadecadienoates

SwissLipids class SLM:000501330.
Parent class: Octadecanoid derivatives
ChEBI: CHEBI:131862
Lipid structures in the class: 5